Caption: Pathway diagram of flavonoid synthesis.
Paper: Mepiquat chloride inhibits soybean growth but improves drought resistance. Xiyue Wang, et al. Front Plant Sci. 2022;13:982415. PMC9486081, F12
Pathway figure: Mepiquat chloride inhibits soybean growth but improves drought resistance
